Phosphatidylethanolamine biosynthesis in Salmonella typhimurium (strain LT2 / SGSC1412 / ATCC 700720)

Class: Phospholipid metabolism

Sub-pathway: phosphatidylethanolamine from CDP-diacylglycerol
Step 2 of 2: Phosphatidylserine decarboxylase proenzyme, gene psd (STM4348), UniProt Q8ZKB1, EC 4.1.1.65
  a 1,2-diacyl-sn-glycero-3-phospho-L-serine + H(+) = a 1,2-diacyl-sn-glycero-3-phosphoethanolamine + CO2 [RHEA:20828]
  Cofactors: pyruvate
  Location: Cell membrane; Peripheral membrane protein
  Evidence for the pathway: by sequence model
